# ATP-binding/permease protein cydC (cydC, b0886, UniProt P23886)

Organism: Escherichia coli K-12 MG1655
EC: 7.4.2.-
Location: Cell inner membrane; Multi-pass membrane protein
General function: Involved in nucleotide binding
Specific function: Somehow involved in the cytochrome D branch of aerobic respiration. Seems to be a component of a transport system

## Metabolites
Adenosine triphosphate; ADP; Glutathione; Hydrogen ion; L-Cysteine; Phosphate; Water

## Gene Ontology
Component: cell part; integral to membrane; intrinsic to membrane; membrane part
Function: active transmembrane transporter activity; adenyl nucleotide binding; adenyl ribonucleotide binding; ATP binding; ATPase activity; ATPase activity, coupled to transmembrane movement of substances; binding; catalytic activity; hydrolase activity; hydrolase activity, acting on acid anhydrides; hydrolase activity, acting on acid anhydrides, in phosphorus-containing anhydrides; nucleoside binding; nucleoside-triphosphatase activity; nucleotide binding; P-P-bond-hydrolysis-driven transmembrane transporter activity; primary active transmembrane transporter activity; purine nucleoside binding; pyrophosphatase activity; transmembrane transporter activity; transporter activity
Process: establishment of localization; transmembrane transport; transport

## References
PMID 9278503, PMID 1909328, PMID 15919996, PMID 16738553, PMID 8905232, PMID 7934832, PMID 8331068, PMID 8276245